RN7SL845P (Homo sapiens): relations recorded in Comparative Toxicogenomics Database

RN7SL845P is affected by testosterone [PMID 33359661].